Regulog: YihL - Enterobacteriales
Species: Enterobacteriales
Database: RegPrecise 3
Regulator family: GntR/Others
Regulator type: Transcription factor
Genomes: Serratia proteamaculans 568 (3 genes); Edwardsiella tarda EIB202 (3 genes); Escherichia coli str. K-12 substr. MG1655 (3 genes)
Most common sites: ATCTGGTTTAAACCAATA, ATCTGGTTTAAACCAAAT, ATCTGGTTTAAACCAAAA

Regulated gene orthologs, most conserved first:
- yihL (Transcriptional regulator, GntR family): 3 of 3 genomes (Spro_3582, ETAE_2490, b3872)
- yihM (Predicted sugar phosphate isomerase): 3 of 3 genomes (Spro_3581, ETAE_2491, b3873)
- yihN (Major facilitator superfamily transporter): 3 of 3 genomes (Spro_3580, ETAE_2492, b3874)
